Receptor: ERBB2+ERBB3
Organism: Homo sapiens

Ligands in cell-cell communication lists:
1. NRG1 (Pro-neuregulin-1, membrane-bound isoform): listed by CellChatDB (via LIANA), CellChatDB v2, Cellinker (via LIANA), LIANA consensus, OmniPath ligrecextra; NRG signalling; secreted signaling; KEGG: hsa04012; PMID 11555649, 8702572, 9565587, 10214951, 7592681, 7514177
2. NRG2 (Pro-neuregulin-2, membrane-bound isoform): listed by CellChatDB (via LIANA), CellChatDB v2, Cellinker (via LIANA), LIANA consensus, OmniPath ligrecextra; NRG signalling; secreted signaling; KEGG: hsa04012; PMID 9168115, 9168114
3. BTC (Probetacellulin): listed by ICELLNET v2; Growth factor: EGFR family; PMID 9312020
4. EGF (Pro-epidermal growth factor): listed by ICELLNET v2; Growth factor: EGFR family; PMID 9312020